beta-Alanine metabolism (KEGG pathway)

42 reactions in ModelSEED biochemistry, ordered through shared intermediates.

1. H+ + Malonyl-CoA => CO2 + Acetyl-CoA
  malonyl-CoA carboxy-lyase (acetyl-CoA-forming), rxn00174; EC 4.1.1.9
2. Acetyl-CoA + Malonate <=> Acetate + Malonyl-CoA
  Acetyl-CoA:malonate CoA-transferase, rxn00534; EC 2.8.3.3; dG'0 -1.8 +/- 0.4 kcal/mol (eQuilibrator)
3. L-Aspartate + H+ => CO2 + beta-Alanine
  L-aspartate 1-carboxy-lyase (beta-alanine-forming), rxn00346; EC 4.1.1.11, 4.1.1.15; dG'0 -3.1 +/- 0.9 kcal/mol (Group contribution)
4. 2-Oxoglutarate + beta-Alanine <=> L-Glutamate + 3-Oxopropanoate
  beta-alanine:2-oxoglutarate aminotransferase, rxn00657; EC 2.6.1.19, 2.6.1.55; dG'0 -1.9 +/- 2.1 kcal/mol (dGPredictor)
5. NAD + CoA + 3-Oxopropanoate <=> NADH + CO2 + Acetyl-CoA
  3-Oxopropanoate:NAD+ oxidoreductase (decarboxylating, CoA-acetylating), rxn00501; EC 1.2.1.18, 1.2.1.27
6. NADP + CoA + 3-Oxopropanoate <=> NADPH + CO2 + Acetyl-CoA
  3-Oxopropanoate:NADP+ oxidoreductase (decarboxylating, CoA-acetylating), rxn00502; EC 1.2.1.18
7. H2O + N-Acetyl-beta-alanine <=> Acetate + beta-Alanine
  N-Acetyl-beta-alanine amidohydrolase, rxn00658; EC 3.5.1.21
8. ATP + L-Lysine + beta-Alanine <=> PPi + AMP + H+ + beta-Alanyl-L-lysine
  L-lysine:beta-alanine ligase (AMP-forming), rxn00659; EC 6.3.2.11
9. H2O + beta-Alanyl-L-lysine <=> L-Lysine + beta-Alanine
  beta-Alanyl-L-lysine hydrolase, rxn00660; EC 3.4.13.4
10. ATP + L-Arginine + beta-Alanine <=> PPi + AMP + H+ + beta-Alanyl-L-arginine
  L-arginine:beta-alanine ligase (AMP-forming), rxn00661; EC 6.3.2.11
11. H2O + beta-Alanyl-L-arginine <=> L-Arginine + beta-Alanine
  beta-Alanyl-L-arginine hydrolase, rxn02766; EC 3.4.13.4
12. ATP + beta-Alanine + L-Histidine <=> PPi + AMP + H+ + Carnosine
  L-histidine:beta-alanine ligase (AMP-forming), rxn00864; EC 6.3.2.11
13. H2O + Carnosine <=> beta-Alanine + L-Histidine
  Nalpha-(beta-alanyl)-L-histidine hydrolase, rxn00865; EC 3.4.13.18, 3.4.13.20
14. ATP + beta-Alanine + Pantoate <=> PPi + AMP + H+ + PAN
  (R)-Pantoate:beta-alanine ligase (AMP-forming), rxn01791; EC 6.3.2.1; dG'0 -10.1 +/- 0.3 kcal/mol (eQuilibrator)
15. NAD + Hydrouracil <=> NADH + H+ + Uracil
  5,6-Dihydrouracil:NAD+ oxidoreductase, rxn00719; EC 1.3.1.1
16. NADP + Hydrouracil <=> NADPH + H+ + Uracil
  5,6-Dihydrouracil:NADP+ oxidoreductase, rxn00720; EC 1.3.1.2
17. H2O + Hydrouracil <=> H+ + 3-Ureidopropanoate
  5,6-Dihydrouracil amidohydrolase, rxn01626; EC 3.5.2.2; dG'0 -2.5 +/- 0.5 kcal/mol (openTECR)
18. H2O + 2 H+ + 3-Ureidopropanoate => CO2 + NH3 + beta-Alanine
  N-Carbamoyl-beta-alanine amidohydrolase, rxn00654; EC 3.5.1.6
19. ATP + beta-Alanine + 1-Methylhistidine <=> PPi + AMP + H+ + Anserine
  N(pai)-methyl-L-histidine:beta-alanine ligase (AMP-forming), rxn02352; EC 6.3.2.11
20. H2O + Anserine <=> beta-Alanine + 1-Methylhistidine
  beta-Alanyl-N(pai)-methyl-L-histidine hydrolase, rxn02353; EC 3.4.13.20, 3.4.13.5
21. ATP + beta-Alanine + L-Histidine <=> ADP + Phosphate + H+ + Carnosine
  carnosine-homocarnosine synthetase, rxn19261; EC 6.3.2.11
22. 3-Hydroxypropanoyl-CoA <=> H2O + Acrylyl-CoA
  3-Hydroxypropionyl-CoA hydro-lyase, rxn02181; EC 4.2.1.116, 4.2.1.17; dG'0 0.7 +/- 0.5 kcal/mol (eQuilibrator)
23. Acrylyl-CoA + FADH2 => FAD + Propionyl-CoA
  Propanoyl-CoA:(acceptor) 2,3-oxidoreductase, rxn00673; EC 1.3.99.3
24. beta-Alanyl-CoA <=> NH3 + Acrylyl-CoA
  beta-alanyl-CoA ammonia-lyase (acryloyl-CoA-forming), rxn02182; EC 4.3.1.6; dG'0 2.6 +/- 0.6 kcal/mol (eQuilibrator)
25. H2O + 3-Hydroxypropanoyl-CoA => CoA + H+ + Hydracrylic acid
  R03158, rxn02261; EC 3.1.2.4
26. NAD + Hydracrylic acid <=> NADH + H+ + 3-Oxopropanoate
  3-hydroxypropanoate:NAD+ oxidoreductase, rxn01174; EC 1.1.1.59; dG'0 2.8 +/- 0.0 kcal/mol (openTECR)
27. L-Alanine + 3-Oxopropanoate <=> Pyruvate + beta-Alanine
  L-Alanine:3-oxopropanoate aminotransferase, rxn00656; EC 2.6.1.18; dG'0 1.0 +/- 0.0 kcal/mol (openTECR)
28. ATP + L-Lysine + beta-Alanine <=> ADP + Phosphate + H+ + beta-Alanyl-L-lysine
  L-lysine:beta-alanine ligase (ADP-forming), rxn39275
29. H2O + NAD + 3-Aminopropanal => NADH + 2 H+ + beta-Alanine
  3-aminopropanal:NAD+ oxidoreductase, rxn00653; EC 1.2.1.-, 1.2.1.19, 1.2.1.3, 1.2.1.5
30. ATP + L-Arginine + beta-Alanine <=> ADP + Phosphate + H+ + beta-Alanyl-L-arginine
  L-arginine:beta-alanine ligase (ADP-forming), rxn39276
31. H2O + beta-Alanyl-L-arginine <=> beta-Alanine + D-Arginine
  beta-Alanyl-L-arginine hydrolase, rxn15437; EC 3.4.13.4
32. ATP + beta-Alanine + 1-Methylhistidine <=> ADP + Phosphate + H+ + Anserine
  N(pi)-methyl-L-histidine:beta-alanine ligase (ADP-forming), rxn39388
33. H2O + NAD + 3-Oxopropanoate <=> NADH + 2 H+ + Malonate
  3-Oxopropanoate:NAD+ oxidoreductase, rxn01172; EC 1.2.1.15
34. H2O + NADP + 3-Oxopropanoate <=> NADPH + 2 H+ + Malonate
  3-Oxopropanoate:NADP+ oxidoreductase, rxn01173; EC 1.2.1.15
35. 3-Oxopropanoate => H2O + Propynoate
  3-Oxopropanoate hydro-lyase, rxn01177; EC 4.2.1.27
36. H2O + O2 + Spermidine => H2O2 + 4-Aminobutanal + 1,3-Propanediamine
  spermidine:(acceptor) oxidoreductase, rxn01401; EC 1.5.3.14, 1.5.99.6
37. H2O + NAD + 4-Aminobutanal => NADH + 2 H+ + GABA
  4-aminobutanal:NAD+ 1-oxidoreductase, rxn01851; EC 1.2.1.-, 1.2.1.19, 1.2.1.3; dG'0 -11.2 +/- 0.6 kcal/mol (eQuilibrator)
38. Spermidine + S-Adenosylmethioninamine => H+ + 5-Methylthioadenosine + Spermine
  S-adenosylmethioninamine:spermidine 3-aminopropyltransferase, rxn02061; EC 2.5.1.16, 2.5.1.22
39. H2O + O2 + Spermine => H2O2 + Spermidine + 3-Aminopropanal
  spermidine:oxygen oxidoreductase (spermidine-forming), rxn13388; EC 1.5.3.16, 1.5.3.17
40. H2O + O2 + Spermidine => H2O2 + Putrescine + 3-Aminopropanal
  spermidine:oxygen oxidoreductase (3-aminopropanal-forming), rxn15946; EC 1.5.3.17
41. H2O + O2 + 1,3-Propanediamine => NH3 + H2O2 + 3-Aminopropanal
  primary-amine oxidase, rxn02250; EC 1.4.3.21, 1.4.3.22, 1.4.3.6; dG'0 -24.0 +/- 1.1 kcal/mol (Group contribution)
42. H2O + beta-Alanyl-L-arginine <=> beta-Alanine + Amino acid(Arg-)
  beta-Alanyl-L-arginine hydrolase, rxn39435